Equation: ethylamine + L-glutamate + ATP = N(5)-ethyl-L-glutamine + ADP + phosphate + H(+)
Left side:
- ethylamine [ethylaminium]: CHEBI:566789; formula C2H8N, charge 1; SMILES CC[NH3+]
- L-glutamate [L-glutamate(1−)]: CHEBI:29985; formula C5H8NO4, charge -1; SMILES [NH3+][C@@H](CCC(=O)[O-])C(=O)[O-]
- ATP [ATP(4−)]: CHEBI:30616; formula C10H12N5O13P3, charge -4; SMILES Nc1ncnc2c1ncn2[C@@H]1O[C@H](COP(=O)([O-])OP(=O)([O-])OP(=O)([O-])[O-])[C@@H](O)[C@H]1O
Right side:
- N(5)-ethyl-L-glutamine [N5-ethyl-L-glutamine zwitterion]: CHEBI:58128; formula C7H14N2O3, charge 0; SMILES CCNC(=O)CC[C@H]([NH3+])C(=O)[O-]
- ADP [ADP(3−)]: CHEBI:456216; formula C10H12N5O10P2, charge -3; SMILES Nc1ncnc2c1ncn2[C@@H]1O[C@H](COP(=O)([O-])OP(=O)([O-])[O-])[C@@H](O)[C@H]1O
- phosphate [hydrogenphosphate]: CHEBI:43474; formula HO4P, charge -2; SMILES O=P([O-])([O-])O
- H(+) [hydron]: CHEBI:15378; formula H, charge 1; SMILES [H+]
Reaction SMILES (left to right): CC[NH3+].[NH3+][C@@H](CCC(=O)[O-])C(=O)[O-].NC1=NC=NC2=C1N=CN2[C@@H]1O[C@H](COP(=O)([O-])OP(=O)([O-])OP(=O)([O-])[O-])[C@@H](O)[C@H]1O>>CCNC(=O)CC[C@H]([NH3+])C(=O)[O-].NC1=NC=NC2=C1N=CN2[C@@H]1O[C@H](COP(=O)([O-])OP(=O)([O-])[O-])[C@@H](O)[C@H]1O.O=P([O-])([O-])O.[H+]
Status: approved, chemically balanced.

Enzymes curated in Swiss-Prot (1 proteins, 1 organisms):
- Methylovorus mays: (A9ZPH9; experimental; PMID:17284842, PMID:18175924)

Literature: PMID:18175924, PMID:17284842

Enzyme classification: EC 6.3.1.6, glutamate--ethylamine ligase
Gene Ontology function: GO:0047942 glutamate-ethylamine ligase activity
Cross-references: MetaCyc RXN-12905; KEGG R02929
Rhea entry RHEA:20525.
